trans-Crocetin (beta-D-glucosyl) (beta-D-gentibiosyl) ester (cpd17638) in ModelSEED biochemistry

formula C38H54O19, charge 0; SMILES CC(/C=C/C=C(\C)C(=O)O[C@@H]1O[C@H](CO)[C@@H](O)[C@H](O)[C@H]1O)=C\C=C\C=C(C)\C=C\C=C(/C)C(=O)O[C@@H]1O[C@H](CO[C@@H]2O[C@H](CO)[C@@H](O)[C@H](O)[C@H]2O)[C@@H](O)[C@H](O)[C@H]1O; InChIKey CZSBHMFVVLYIQQ-DRVLGOCHSA-N

Synonyms: (2S,3R,4S,5S,6R)-3,4,5-trihydroxy-6-(hydroxymethyl)tetrahydro-2H-pyran-2-yl (2S,3R,4S,5S,6R)-3,4,5-trihydroxy-6-({[(2R,3R,4S,5S,6R)-3,4,5-trihydroxy-6-(hydroxymethyl)tetrahydro-2H-pyran-2-yl]oxy}methyl)tetrahydro-2H-pyran-2-yl (2E,4E,6E,8E,10E,12E,14E)-2,6,11,15-tetramethylhexadeca-2,4,6,8,10,12,14-heptaenedioate; 1-[(2E,4E,6E,8E,10E,12E,14E)-beta-D-glucopyranosyl 2,6,11,15-tetramethyl-2,4,6,8,10,12,14-hexadecaheptaenedioate] 6-O-beta-D-glucopyranosyl-beta-D-glucopyranose; beta-D-gentiobiosyl beta-D-glucosyl crocetin; crocetin gentiobiosylglucosyl ester; trans-crocetin (beta-D-glucosyl)(beta-D-gentibiosyl) ester; trans-crocetin (beta-D-glucosyl)-(beta-D-gentibiosyl) ester; tricrocin

KEGG C17513; MetaCyc CPD-8665; ChEBI 62771

Formed in:
- UDP-glucose + beta-D-Gentiobiosyl crocetin <=> UDP + trans-Crocetin (beta-D-glucosyl) (beta-D-gentibiosyl) ester (rxn16603, EC 2.4.1.271)
- Bis(beta-D-glucosyl) crocetin + UDP-GLUCOSE <=> UDP + H+ + trans-Crocetin (beta-D-glucosyl) (beta-D-gentibiosyl) ester (rxn24949, EC 2.4.1.-)
- beta-D-Gentiobiosyl crocetin + UDP-GLUCOSE <=> UDP + trans-Crocetin (beta-D-glucosyl) (beta-D-gentibiosyl) ester (rxn24951, EC 2.4.1.271)
- UDP-glucose + Bis(beta-D-glucosyl) crocetin <=> UDP + H+ + trans-Crocetin (beta-D-glucosyl) (beta-D-gentibiosyl) ester (rxn37358, EC 2.4.1.-, 2.4.1.330)
Consumed in:
- trans-Crocetin (beta-D-glucosyl) (beta-D-gentibiosyl) ester + UDP-GLUCOSE <=> UDP + H+ + Crocin (rxn24952, EC 2.4.1.-)
- UDP-glucose + trans-Crocetin (beta-D-glucosyl) (beta-D-gentibiosyl) ester <=> UDP + H+ + Crocin (rxn37359, EC 2.4.1.-)